Molecular mechanism by which cardiomyocyte-derived BDNF and 7,8-DHF inhibit cardiac fibrosis
Cardiomyocyte-derived BDNF restricts cardiac fibrosis by decreasing the activity of the TGF-β/Smad2/3 pathway and increasing Smad7 expression. Yu Zhu, et al. Front Cell Dev Biol. 2026 Apr 28;14(NA). PMC13161174, F11

Schematic diagram of the molecular mechanism by which cardiomyocyte-derived BDNF and 7,8-DHF inhibit cardiac fibrosis. (A) Cardiomyocyte-derived BDNF acts as an endogenous mediator to restrict cardiac fibrosis by inhibiting CF and CMF proliferation, CF activation and transformation into CMFs and increasing the accumulation of CFs and CMFs in S phase and the apoptosis of CMFs. The BDNF‒TrkB-FL pathway cross-inhibits TGF-β/Smad2/3/α-SMA activity and increases the expression of Smad7. (B) Compared with BDNF, 7,8-DHF can achieve the same effects and modulate the same signaling pathways to ameliorate cardiac fibrosis. This figure was created with BioRender (https://BioRender.com)

Possible Homo sapiens genes, matched automatically to the figure's text: BDNF, SMAD7, SMURF2, SMAD4, SMAD3, SMAD2, FN1
Possible Mus musculus genes, matched automatically to the figure's text: Bdnf, Smad7, Smurf2, Smad4, Smad3, Smad2
